MNXR203443: reaction in the MetaNetX namespace

Reaction: S-adenosyl-L-homocysteine + H(+) + mycophenolate = S-adenosyl-L-methionine + 6-O-desmethylmycophenolate
Mass and charge balanced.

The same reaction in each source database:
- Rhea 81843: 6-O-desmethylmycophenolate + S-adenosyl-L-methionine = mycophenolate + S-adenosyl-L-homocysteine + H(+)
